4-hydroxy-3-nitrophenylacetaldehyde + NAD(+) + H2O = (3-nitro-4-oxidophenyl)acetate + NADH + 2 H(+)
Rhea reaction RHEA:35151

Left side:
- 4-hydroxy-3-nitrophenylacetaldehyde [4-hydroxy-3-nitrophenylacetaldehyde(1−)]: CHEBI:71287; formula C8H6NO4, charge -1; SMILES O=CCc1ccc([O-])c([N+](=O)[O-])c1
- NAD(+) [NAD(1−)]: CHEBI:57540; formula C21H26N7O14P2, charge -1; SMILES NC(=O)c1ccc[n+]([C@@H]2O[C@H](COP(=O)([O-])OP(=O)([O-])OC[C@H]3O[C@@H](n4cnc5c(N)ncnc54)[C@H](O)[C@@H]3O)[C@@H](O)[C@H]2O)c1
- H2O [water]: CHEBI:15377; formula H2O, charge 0; SMILES O
Right side:
- (3-nitro-4-oxidophenyl)acetate: CHEBI:71332; formula C8H5NO5, charge -2; SMILES O=C([O-])Cc1ccc([O-])c([N+](=O)[O-])c1
- NADH [NADH(2−)]: CHEBI:57945; formula C21H27N7O14P2, charge -2; SMILES NC(=O)C1=CN([C@@H]2O[C@H](COP(=O)([O-])OP(=O)([O-])OC[C@H]3O[C@@H](n4cnc5c(N)ncnc54)[C@H](O)[C@@H]3O)[C@@H](O)[C@H]2O)C=CC1
- 2 x H(+) [hydron]: CHEBI:15378; formula H, charge 1; SMILES [H+]
Reaction SMILES (left to right): [H]C(=O)CC1=CC([N+](=O)[O-])=C([O-])C=C1.NC(=O)C1=CC=C[N+]([C@@H]2O[C@H](COP(=O)([O-])OP(=O)([O-])OC[C@H]3O[C@@H](N4C=NC5=C4N=CN=C5N)[C@H](O)[C@@H]3O)[C@@H](O)[C@H]2O)=C1.[H]O[H]>>O=C([O-])CC1=CC([N+](=O)[O-])=C([O-])C=C1.NC(=O)C1=CN([C@@H]2O[C@H](COP(=O)([O-])OP(=O)([O-])OC[C@H]3O[C@@H](N4C=NC5=C4N=CN=C5N)[C@H](O)[C@@H]3O)[C@@H](O)[C@H]2O)C=CC1.[H+].[H+]
Status: approved, chemically balanced.

Literature: PMID:18658270
